Superoxide dismutase [Cu-Zn] (gene SOD1, UniProt A4URH1, BMDBP00587, locus 1q12-q14)

Organism: Bos taurus
Type: enzyme
General function: Inorganic ion transport and metabolism

Associated metabolites:
Copper; Zinc; Superoxide